# Uncharacterized transporter yfbS (yfbS, Z3553, UniProt P0AFU3)

Organism: Escherichia coli K-12 MG1655
Location: Cell inner membrane; Multi-pass membrane protein (Probable)
General function: Involved in transmembrane transport
Specific function: Specific function unknown

## Gene Ontology
Component: cell part; integral to membrane; intrinsic to membrane; membrane; membrane part
Function: carboxylic acid transmembrane transporter activity; cation transmembrane transporter activity; citrate transmembrane transporter activity; ion transmembrane transporter activity; organic acid transmembrane transporter activity; substrate-specific transmembrane transporter activity; transmembrane transporter activity; transporter activity; tricarboxylic acid transmembrane transporter activity
Process: carboxylic acid transport; cation transport; citrate transport; establishment of localization; ion transport; monovalent inorganic cation transport; organic acid transport; potassium ion transport; sodium ion transport; transmembrane transport; transport; tricarboxylic acid transport

## References
PMID 11258796, PMID 11206551